Simplified outline of the Calvin-Benson-Basshmam (CBB) cycle with selected key enzymes indicated (a) and corresponding genetic constructs used in the present study (b)
Engineered cyanobacteria with additional overexpression of selected Calvin-Benson-Bassham enzymes show further increased ethanol production. Stamatina Roussou, et al. Metab Eng Commun. 2021 Jun;12:e00161. PMC7820548, F1

Simplified outline of the Calvin-Benson-Basshmam (CBB) cycle with selected key enzymes indicated (a) and corresponding genetic constructs used in the present study (b). The CBB cycle is represented by black color and black lines while the inserted ethanol pathway by blue color and blue lines (a). The overexpressed enzymes are written in bold form and intermediates using abbreviations; 3PGA, 3-phosphoglycerate; G3P, glyceraldehyde-3-phosphate; DHAP, dihydroxyacetone phosphate; FBP, fructose-1,6-bisphosphate; SBP, sedoheptulose-1,7-bisphosphate; F6P, fructose-6-phosphate; S7P, sedoheptulose-7-phosphate; Xu5P, xylulose-5-phosphate; R5P, ribose-5-phosphate; Ru5P, ribulose-5-phosphate; RuBP, ribulose-1,5-bisphosphate. Enzymes; FBA, aldolase; FBP/SBPase, fructose-1,6/sedoheptulose-1,7-bisphosphatase; TK, transketolase; PDC, pyruvate carboxylase; ADH, alcohol dehydroge. The expression constructs were inserted in the plasmid vector pPMQAK1 (b). PnrsB and PpsbA2 represent the promoters and B0015 the terminator used. The ethanol pathway includes the genes pyruvate carboxylase (pdc) originated from Zymomonas mobilis and alcohol dehydrogenase (adh) from Synechocystis PCC 6803. The selected, overexpressed CBB genes were transketolase (tktA), aldosase (fbaA), and FBP/SBPase (70glpX). tktA and fbaA are the native genes of Synechocystis PCC 6803 while 70glpX is the homologue from the strain Synechococcus PCC 7002. (For interpretation of the references to color in this figure legend, the reader is referred to the Web version of this article.)
